TUBG1
Type: protein
Organism: Homo sapiens
Identifier: P23258
Protein name: Tubulin gamma-1 chain

Curated causal relations that act on it:
CDK5RAP2 (CDK5 regulatory subunit-associated protein 2) up-regulates the activity of TUBG1 by binding.
  Evidence (PMID 17959831; Homo sapiens, HEK-293T cell): Immunoprecipitation of CDK5RAP2 specifically coprecipitated _TuRC components, as detected on immunoblots of _-tubulin and GCP3 (Figure 3A).  Perturbing CDK5RAP2 function delocalized gamma-tubulin from the centrosomes and inhibited centrosomal microtubule nucleation, thus leading to disorganization of interphase microtubule arrays and formation of anastral mitotic spindles. Together, CDK5RAP2 is a pericentriolar structural component that functions in gammaTuRC attachment and therefore in the microtubule organizing function of the centrosome.

NUMA1 (Nuclear mitotic apparatus protein 1) up-regulates TUBG1 by binding.
  Evidence (PMID 11956313; Homo sapiens): Direct binding of numa to tubulin is mediated by a novel sequence motif in the tail domain that bundles and stabilizes microtubules.

NUP62 (Nuclear pore glycoprotein p62) up-regulates the activity of TUBG1 by binding.
  Evidence (PMID 24107630; Homo sapiens, HeLa cell): Furthermore, we found interactions and co-localization with γ-tubulin and SAS-6. Our results also point to a potential role of Nup62 in targeting gamma-tubulin and SAS-6 to the centrioles.

g-TuRC complex (complex: TUBGCP3, TUBGCP6, TUBGCP5, TUBGCP2, TUBGCP4) up-regulates the activity of TUBG1 by binding.
  Evidence (PMID 31862189; in vitro): Despite its asymmetric architecture, the γ-TuRC arranges γ-tubulins into a helical geometry poised to nucleate microtubules.

BRSK1 (Serine/threonine-protein kinase BRSK1) up-regulates TUBG1 by phosphorylation at Ser131 (READGSDsLEGFVLC).
  Evidence (PMID 19648910; Homo sapiens; The effect has been demonstrated using Q8TDC3-2): Sadb kinases associate and phosphorylate gamma-tubulin on ser 131 s131d gamma-tubulin expression amplifies centrosome duplication

vincaleukoblastine sulfate (chemical) down-regulates the activity of TUBG1 by chemical inhibition.
  Evidence (PMID 15579115; Homo sapiens): Tubulin binding molecules have generated considerable interest after the successful introduction of the taxanes into clinical oncology and the widespread use of the vinca alkaloids vincristine and vinblastine. These compounds inhibit cell mitosis by binding to the protein tubulin in the mitotic spindle and preventing polymerization into the MTs.